glycerate 2-kinase
Rhea reaction RHEA:27377

Enzyme classification: EC 2.7.1.165, glycerate 2-kinase
Equation: (R)-glycerate + ATP = (2R)-2-phosphoglycerate + ADP + H(+)
Left side:
- (R)-glycerate [D-glycerate]: CHEBI:16659; formula C3H5O4, charge -1; SMILES O=C([O-])[C@H](O)CO
- ATP [ATP(4−)]: CHEBI:30616; formula C10H12N5O13P3, charge -4; SMILES Nc1ncnc2c1ncn2[C@@H]1O[C@H](COP(=O)([O-])OP(=O)([O-])OP(=O)([O-])[O-])[C@@H](O)[C@H]1O
Right side:
- (2R)-2-phosphoglycerate [2-phosphonato-D-glycerate(3−)]: CHEBI:58289; formula C3H4O7P, charge -3; SMILES O=C([O-])[C@@H](CO)OP(=O)([O-])[O-]
- ADP [ADP(3−)]: CHEBI:456216; formula C10H12N5O10P2, charge -3; SMILES Nc1ncnc2c1ncn2[C@@H]1O[C@H](COP(=O)([O-])OP(=O)([O-])[O-])[C@@H](O)[C@H]1O
- H(+) [hydron]: CHEBI:15378; formula H, charge 1; SMILES [H+]
Reaction SMILES (left to right): O=C([O-])[C@H](O)CO.NC1=NC=NC2=C1N=CN2[C@@H]1O[C@H](COP(=O)([O-])OP(=O)([O-])OP(=O)([O-])[O-])[C@@H](O)[C@H]1O>>O=C([O-])[C@@H](CO)OP(=O)([O-])[O-].NC1=NC=NC2=C1N=CN2[C@@H]1O[C@H](COP(=O)([O-])OP(=O)([O-])[O-])[C@@H](O)[C@H]1O.[H+]
Status: approved, chemically balanced.
Gene Ontology function: GO:0043798 glycerate 2-kinase activity
Cross-references: EcoCyc GKI-RXN; MetaCyc GKI-RXN

Enzymes curated in Swiss-Prot (5 proteins, 5 organisms):
- Escherichia coli (strain K12): garK, Glycerate 2-kinase (P23524; physiological direction left-to-right; experimental; PMID:9772162)
- Picrophilus torridus (strain ATCC 700027 / DSM 9790 / JCM 10055 / NBRC 100828 / KAW 2/3): gck, Glycerate 2-kinase (Q6KZ25; experimental; PMID:16684110)
- Pyrococcus horikoshii (strain ATCC 700860 / DSM 12428 / JCM 9974 / NBRC 100139 / OT-3): gck, Glycerate 2-kinase (O58231; experimental; PMID:17563835)
- Sulfurisphaera tokodaii (strain DSM 16993 / JCM 10545 / NBRC 100140 / 7) (Sulfolobus tokodaii): gck, Glycerate 2-kinase (Q96YZ3; experimental; PMID:19690808)
- Thermotoga maritima (strain ATCC 43589 / DSM 3109 / JCM 10099 / NBRC 100826 / MSB8): TM_1585, D-glycerate 2-kinase (Q9X1S1; experimental; PMID:18156253)

Literature: PMID:19690808, PMID:17563835, PMID:16684110
